Organism: Rattus norvegicus
Source: PhosphoSitePlus regulatory sites

Modified sites with a known effect (1):
- T9 phosphorylation: SMSPKHTtPFSVSDI | process: transcription, induced | note: T9A mutation reduced transactivation of the surfactant B gene promoter | PMID 9211870

Protein: Nkx2-1 (NK2 homeobox 1)
Protein type: Cell development/differentiation; DNA-binding; Transcription factor
UniProt: P23441
